EC 3.1.26.4: ribonuclease H (BRENDA) (part 2 of 9)
Reaction: Endonucleolytic cleavage to 5'-phosphomonoester

Kanaya, S.; Nakai, C.; Konishi, A.; Inoue, H.; Ohtsuka, E.; Ikehara, M. A hybrid ribonuclease H. A novel RNA cleaving enzyme with sequence-specific recognition (1992), J. Biol. Chem., 267, 8492-8498.
Organisms: Escherichia coli
Substrates and products: RNA-DNA hybrid + H2O -> ribonucleotide 5'-phosphomonoester
Variants: a Cys residue is substituted for Glu135 by site-directed mutagenesis in the mutant enzyme, in which all 3 free Cys residues are replaced by Ala and coupled with a maleimide group which is attached to the 5'-terminus of the nonadeoxyribonucleotide, 5'-GTCATCTCC-3', with a flexible tether. The resulting hybrid enzyme d9-C135/RNase H cleaves the phosphodiester bond between the fifth and sixth residues of the complementary nonaribonucleotide without addition of the oligodeoxyribonucleotide. The nonaribonucleotide is cleaved by the wild-type or unmodified mutant enzyme only when the complemetary oligoribonucleotide is present

Yang, W.; Hendrickson, W.A.; Kalman, E.T.; Crouch, R.J. Expression, purification, and crystallization of natural and selenomethionyl recombinant ribonuclease H from Escherichia coli (1990), J. Biol. Chem., 265, 13553-13559.
Organisms: Escherichia coli
Substrates and products: RNA-DNA hybrid + H2O -> ribonucleotide 5'-phosphomonoester
Purification: natural and selenomethionyl recombinant enzyme

Nakai, C.; Konishi, A.; Komatsu, Y.; Inoue, H.; Ohtsuka, E.M.; Kanaya, S. Sequence-specific cleavage of RNA by hybrid ribonuclease H (1994), FEBS Lett., 339, 67-72.
Organisms: Escherichia coli
Substrates and products: RNA-DNA hybrid + H2O -> ribonucleotide 5'-phosphomonoester
Variants: a Cys residue is substituted for Glu135 by site-directed mutagenesis in the mutant enzyme, in which all 3 free Cys residues are replaced by Ala and coupled with a maleimide group which is attached to the 5'-terminus of the nonadeoxyribonucleotide, 5'-GTCATCTCC-3', with a flexible tether. The resulting hybrid enzyme d9-C135/RNase H shows site-specific cleavage of the 22-base RNA, 132-base RNA and 534-base RNA which contain a single target sequence, primarily at the unique phosphodiester bond within the target sequence. The hybrid enzyme performs multiple turnovers and at a substrate/enzyme ratio of 10:1 the RNAs are almost completely cleaved
Application: analysis (hybrid RNase H molecules with various oligodeoxyribonucleotides may facilitate structural studies of RNA and prove useful as tool for RNA manipulations)

Kanaya, S.; Itaya, M. Expression, purification, and characterization of a recombinant ribonuclease H from Thermus thermophilus HB8 (1992), J. Biol. Chem., 267, 10184-10192.
Organisms: Escherichia coli, Thermus thermophilus, Thermus thermophilus HB8 / ATCC 27634 / DSM 579
Substrates and products: M13 DNA/RNA + H2O -> ? [Thermus thermophilus, Thermus thermophilus HB8 / ATCC 27634 / DSM 579]; RNA-DNA hybrid + H2O -> ribonucleotide 5'-phosphomonoester [Escherichia coli]; RNA-DNA hybrid + H2O -> ribonucleotide 5'-phosphomonoester (M13 DNA/RNA hybrid) [Thermus thermophilus, Thermus thermophilus HB8 / ATCC 27634 / DSM 579]
Metals and ions: Mg2+ [Escherichia coli]; Mg2+ (required) [Thermus thermophilus]
Inhibitors (-): acetonitrile (20%, 50% loss of activity) [Thermus thermophilus]; SDS (0.002%, 50% loss of activity) [Thermus thermophilus]
KM: 0.0005 mM for M13 DNA/RNA (at 37°C) [Thermus thermophilus]; 0.0011 mM for M13 DNA/RNA (at 70°C) [Thermus thermophilus]
Subunits: monomer (1 * 21000, SDS-PAGE) [Thermus thermophilus]
Molecular weight: 21000 Da (gel filtration) [Thermus thermophilus]
pH optimum: 8.5-9.5 (cleavage of M13 DNA/RNA hybrid) [Thermus thermophilus]
Temperature optimum: 70 °C [Thermus thermophilus]
Thermal stability: 48.2 °C (melting temperature in presence of 1.2 M guanidinium hydrochloride) [Escherichia coli]; 55 °C (10 min, 60% loss of activity) [Escherichia coli]; 82.1 °C (melting temperature in presence of 1.2 M guanidinium hydrochloride) [Thermus thermophilus]; 90 °C (10 min, stable) [Thermus thermophilus]
Cloning: expression in Escherichia coli [Thermus thermophilus]

Huang, H.W.; Cowan, J.A. Metallobiochemistry of the magnesium ion. Characterization of the essential metal-binding site in Escherichia coli ribonuclease H (1994), Eur. J. Biochem., 219, 253-260.
Organisms: Escherichia coli
Substrates and products: RNA-DNA hybrid + H2O -> ribonucleotide 5'-phosphomonoester
Metals and ions: Co2+ (cobalt hexaamine activates); Mg2+ (characterization of the strong magnesium-binding site)

Dabora, J.M.; Marqusee, S. Equilibrium unfolding of Escherichia coli ribonuclease H: characterization of a partially folded state (1994), Protein Sci., 3, 1401-1408.
Organisms: Escherichia coli
Substrates and products: RNA-DNA hybrid + H2O -> ribonucleotide 5'-phosphomonoester
Variants: all 3 Cys replaced with Ala, The recombinant enzyme is active and folds reversibly

Frank, P.; Albert, S.; Cazenave, C.; Toulme, J.J. Purification and characterization of human ribonuclease HI (1994), Nucleic Acids Res., 22, 5247-5254.
Organisms: Homo sapiens
Substrates and products: DNA/RNA hybrid + H2O -> ?; poly(rAdT) + H2O -> ?; RNA-DNA hybrid + H2O -> ribonucleotide 5'-phosphomonoester (hybrid obtained by transcription of calf thymus DNA; product: oligoribonucleotides with 3'-OH and 5'-phosphate ends); RNA-DNA hybrid + H2O -> ribonucleotide 5'-phosphomonoester (poly(rAdT); product: oligoribonucleotides with 3'-OH and 5'-phosphate ends)
Metals and ions: Mg2+ (required); Mg2+ (broad optimum around 20 mM); Mn2+ (slightly active with Mn2+)
Inhibitors (-): Co2+ (in presence of Mg2+, inhibition); Cu2+ (in presence of Mg2+, inhibition); Fe2+ (in presence of Mg2+, inhibition); Mn2+ (in presence of Mg2+, strong inhibition); NEM (2 mM, 50% inhibition); Zn2+ (in presence of Mg2+, inhibition)
KM: 0.0014 mM for DNA/RNA hybrid (obtained by transcription of calf thymus DNA); 0.0016 mM for poly(rAdT)
Source tissue: placenta
Molecular weight: 33000 Da (gel filtration)
pH optimum: 8.5-9
pH range: 7-10.5 (pH 7.0: about 50% of maximal activity, pH 10.5: about 60% of maximal activity)

Cazenave, C.; Frank, P.; Toulme, J.J.; Buesen, W. Characterization and subcellular localization of ribonuclease H activities from Xenopus leavis oocytes (1994), J. Biol. Chem., 269, 25185-25192.
Organisms: Xenopus laevis
Substrates and products: RNA-DNA hybrid + H2O -> ribonucleotide 5'-phosphomonoester
Localisation: cytoplasm (enzyme HI, 5% of the activity); germinal vesicle (enzyme HI, primarily concentrated in); enzyme HII is cryptic
Source tissue: oocyte (primarily concentrated in the germinal vesicle, around 5% of the activity is detected in the cytoplasm)
Subunits: monomer (1 * 68000, enzyme HI, SDS-PAGE); monomer (1 * 32000, HI enzyme, SDS-PAGE)
Molecular weight: 32000 Da (1 * 32000, HI enzyme, SDS-PAGE); 45000 Da (enzyme HI, sucrose density gradient centrifugation); 67000 Da (enzyme HII, sucrose density gradient centrifugation); 68000 Da (1 * 68000, enzyme HI, SDS-PAGE)

Eder, P.S.; Walder, J.A. Ribonuclease H from K562 human erythroleukemia cells. Purification, characterization, and substrate specificity (1991), J. Biol. Chem., 266, 6472-6479.
Organisms: Homo sapiens
Natural substrates and products: RNA-DNA hybrid + H2O -> ? (the enzyme may play a role in ribonucleotide excision from genomic DNA during replication)
Substrates and products: the enzyme lacks double-stranded and single-stranded RNase and DNase activities. No hydrolysis of the DNA moiety of the RNA/DNA heteroduplex; RNA-DNA hybrid + H2O -> ribonucleotide 5'-phosphomonoester (the enzyme can hydrolyze a DNA*RNA*DNA/DNA heteroduplex that contains a single ribonucleotide); RNA-DNA hybrid + H2O -> ribonucleotide 5'-phosphomonoester (poly(rUdA)); RNA-DNA hybrid + H2O -> ribonucleotide 5'-phosphomonoester (poly(rAdT))
Metals and ions: Co2+ (divalent metal ion required. Maximal activity is obtained with 10 mM Mg2+, 5 mM Co2+ or 0.5 mM Mn2+); KCl (activity increases with concentrations up to 50 mM); Mg2+ (divalent metal ion required. Maximal activity is obtained with 10 mM Mg2+, 5 mM Co2+ or 0.5 mM Mn2+); Mn2+ (divalent metal ion required. Maximal activity is obtained with 10 mM Mg2+, 5 mM Co2+ or 0.5 mM Mn2+)
Inhibitors (-): KCl (half-maximal inhibition at 150 mM)
Specific activity: 22 µmol/min/mg
Source tissue: K-562 cell (K562)
Molecular weight: 89000 Da (sucrose density gradient centrifugation)
pH optimum: 8-8.5 (in presence of 10 mM Mg2+)
Purification: RNase H1

Cazenave, C.; Frank, P.; Buesen, W. Characterization of ribonuclease H activities present in two cell-free protein synthesizing systems, the wheat germ extract and the rabbit reticulocyte lysate (1993), Biochimie, 75, 113-122.
Organisms: Oryctolagus cuniculus, Triticum aestivum
Substrates and products: RNA-DNA hybrid + H2O -> ribonucleotide 5'-phosphomonoester [Triticum aestivum, Oryctolagus cuniculus]
Metals and ions: Mg2+ (required) [Triticum aestivum]; Mg2+ (enzyme is stimulated equally well by Mg2+, optimum concentration 5-10 mM, or Mn2+, optimum concentration 0.5-0.6 mM) [Oryctolagus cuniculus]; Mn2+ (enzyme is stimulated equally well by Mg2+, optimum concentration 5-10 mM, or Mn2+, optimum concentration 0.5-0.6 mM) [Oryctolagus cuniculus]
Inhibitors (-): (NH4)2SO4 (complete inhibition at 100 mM, in presence of 10 mM MgCl2) [Oryctolagus cuniculus]; (NH4)2SO4 (moderate) [Triticum aestivum]; NEM (Mn2+-dependent activity is moderately sensitive, even at high concentrations) [Oryctolagus cuniculus]; NEM (Mg2+-dependent activity is highly sensitive) [Triticum aestivum]
Source tissue: germ [Triticum aestivum]; reticulocyte [Oryctolagus cuniculus]

Vonwirth, H.; Frank, P.; Buesen, W. Calf thymus ribonuclease H IIa activity lacks ribonuclease H specificity (1990), Experientia, 46, 319-321.
Organisms: Bos taurus
Protein: calf; ribonuclease H IIa
Substrates and products: RNA-DNA hybrid + H2O -> ribonucleotide 5'-phosphomonoester; ssRNA + H2O -> ?
Metals and ions: Mg2+ (ribonuclease H IIa activity is preferentially activated by Mn2+ as opposed to Mg2+); Mn2+ (ribonuclease H IIa activity is preferentially activated by Mn2+ as opposed to Mg2+)
Source tissue: thymus
Subunits: monomer (1 * 23000, ribonuclease H IIa, SDS-PAGE)
Molecular weight: 23000 Da (ribonuclease H IIa, gel filtration); 28000 Da (ribonuclase H IIa, sucrose density gradient centrifugation)

Kobil, J.H.; Campbell, A.G. Functional analysis of the domain organization of Trypanosoma brucei RNase HI (2000), Biochem. Biophys. Res. Commun., 270, 336-342.
Organisms: Trypanosoma brucei
Protein: type I enzyme
Reaction and mechanism: Endonucleolytic cleavage to a 5'-phosphomonoester (structure-function relationship, a 42 amino acid noncanonical spacer domain is essential for enzyme function, the nuclear localization domain is not required for function but for RNA binding, it modulates the enzyme manganese-dependent activity)
Substrates and products: RNA*DNA hybrid + H2O -> ? (hydrolyses the RNA strang of the RNA*DNA heteroduplex)
Metals and ions: Mg2+ (dependent on, can substitute for Mg2+, activates the full length enzyme dependent on the N-terminal 47 amino acids); Mn2+ (can substitute for Mg2+, activates N-terminally truncated mutant RNHIDELTA47 and inhibits the full length enzyme dependent on the presence of the N-terminal 47 amino acids)
Inhibitors (-): Mn2+ (can substitute for Mg2+, activates N-terminally truncated mutant RNHIDELTA47 and inhibits the full length enzyme dependent on the presence of the N-terminal 47 amino acids)
Localisation: nucleus (enzyme contains a nuclear-targeting domain)
Variants: construction of several N-terminally truncated enzyme forms for investigation of structure-function relationship
Subunits: domain organization, the nuclear targeting, which also binds RNA, and the catalytic domains are localized distinctly to the N-terminal and C-terminal parts bound by a spacer domain
Cloning: expression of wild-type and N-terminally truncated mutant enzymes as GST-fusion proteins in Escherichia coli temperature sensitive mutant strain MIC3001
Purification: recombinant GST-tagged wild-type and mutant enzymes from Escherichia coli
Names used: ribonuclease H; RNase HI

Hirano, N.; Haruki, M.; Morikawa, M.; Kanaya, S. Enhancement of the enzymatic activity of ribonuclease HI from Thermus thermophilus HB8 with a suppressor mutation method (2000), Biochemistry, 39, 13285-13294.
Organisms: Thermus thermophilus, Thermus thermophilus HB8 / ATCC 27634 / DSM 579
Protein: type I enzyme, gene rnhA [Thermus thermophilus, Thermus thermophilus HB8 / ATCC 27634 / DSM 579]
Substrates and products: DNA-RNA-DNA hybrid + H2O -> ? (specific hydrolysis of the RNA strand of the hybrid) [Thermus thermophilus, Thermus thermophilus HB8 / ATCC 27634 / DSM 579]
Metals and ions: Mg2+ [Thermus thermophilus]
KM: thermodynamics of wild-type and mutant enzymes [Thermus thermophilus]; 0.0011 mM for DNA-RNA-DNA hybrid (mutant A12S/K75M and A12S/K75M/A77P, pH 8.0, 30°C) [Thermus thermophilus]; 0.0013 mM for DNA-RNA-DNA hybrid (mutant A12S/A77P, pH 8.0, 30°C) [Thermus thermophilus]; 0.0015 mM for DNA-RNA-DNA hybrid (mutant A12S, pH 8.0, 30°C) [Thermus thermophilus]; 0.002 mM for DNA-RNA-DNA hybrid (mutant K75M/A77P, pH 8.0, 30°C) [Thermus thermophilus]; 0.0033 mM for DNA-RNA-DNA hybrid (mutant D134H and A77P, pH 8.0, 30°C) [Thermus thermophilus]; 0.0061 mM for DNA-RNA-DNA hybrid (mutant K75M, pH 8.0, 30°C) [Thermus thermophilus]; 0.0078 mM for DNA-RNA-DNA hybrid (wild-type enzyme, pH 8.0, 30°C) [Thermus thermophilus]
kcat: 0.003 s-1 for DNA-RNA-DNA hybrid (mutant D134H, pH 8.0, 30°C) [Thermus thermophilus]; 0.075 s-1 for DNA-RNA-DNA hybrid (mutant A12S, pH 8.0, 30°C) [Thermus thermophilus]; 0.082 s-1 for DNA-RNA-DNA hybrid (wild-type enzyme, pH 8.0, 30°C) [Thermus thermophilus]; 0.122 s-1 for DNA-RNA-DNA hybrid (mutant A77P, pH 8.0, 30°C) [Thermus thermophilus]; 0.133 s-1 for DNA-RNA-DNA hybrid (mutant K75M, pH 8.0, 30°C) [Thermus thermophilus]; 0.2 s-1 for DNA-RNA-DNA hybrid (mutant A12S/K75M, pH 8.0, 30°C) [Thermus thermophilus]; 0.25 s-1 for DNA-RNA-DNA hybrid (mutant A12S/A77P, pH 8.0, 30°C) [Thermus thermophilus]; 0.33 s-1 for DNA-RNA-DNA hybrid (mutant K75M/A77P, pH 8.0, 30°C) [Thermus thermophilus]; 0.45 s-1 for DNA-RNA-DNA hybrid (mutant A12S/K75M/A77P, pH 8.0, 30°C) [Thermus thermophilus]
Specific activity: activity of wild-type and mutant enzymes at different temperatures [Thermus thermophilus]
Variants: A12S (random mutagenesis, roughly cumulative effect on enzyme activity, increased kcat/Km value compared to the wild-type enzyme) [Thermus thermophilus]; A12S/K75M/A77P (site-directed mutagenesis, 40fold increased kcat/Km value compared to the wild-type enzyme, thermal stability similar to the wild-type enzyme) [Thermus thermophilus]; A77P (random mutagenesis, roughly cumulative effect on enzyme activity, increased kcat/Km value compared to the wild-type enzyme) [Thermus thermophilus]; D134H (site-directed mutagenesis, active site mutant, highly reduced catalytic activity) [Thermus thermophilus]; D134N (site-directed mutagenesis, active site mutant, similar to the wild-type enzyme) [Thermus thermophilus]; K75M (random mutagenesis, roughly cumulative effect on enzyme activity, increased kcat/Km value compared to the wild-type enzyme) [Thermus thermophilus]; isolation of a mutant enzyme with enhanced activity at moderate temperatures, genetic method development [Thermus thermophilus]
pH optimum: 8 (assay at) [Thermus thermophilus]
Temperature optimum: 30 °C (assay at) [Thermus thermophilus]; 60 °C (assay at) [Thermus thermophilus]
Cloning: gene rnhA, overexpression in Escherichia coli MIC3001 of wild-type and mutant enzymes, complementation of enzyme-dependent temperature-sensitive growth phenotype of the Escherichia coli host strain by expression of the wild-type enzyme, but only marginally by the mutant D134H [Thermus thermophilus]
Purification: recombinant wild-type and mutant enzymes from Escherichia coli [Thermus thermophilus]
Names used: ribonuclease HI [Thermus thermophilus]; RNase HI [Thermus thermophilus]

Tsunaka, Y.; Haruki, M.; Morikawa, M.; Oobatake, M.; Kanaya, S. Dispensability of glutamic acid 48 and aspartic acid 134 for Mn2+-dependent activity of Escherichia coli ribonuclease HI (2003), Biochemistry, 42, 3366-3374.
Organisms: Escherichia coli
Protein: rnhA (P0A7Y4) (type 1 enzyme)
Reaction and mechanism: Endonucleolytic cleavage to a 5'-phosphomonoester (Asp10, Glu48, Asp70, and Asp134 are involved in catalysis, role of Mn2+ in catalysis, mechanism)
Substrates and products: RNA*DNA hybrid + H2O -> ? (12 bp and 29 bp oligomers, cleavage site specificity depends on bound metal ion, wild-type end mutant enzymes)
Metals and ions: Mg2+ (maximal activity at 5 mM, binds to metal ion binding site 1 not 2, required, can substitute for Mn2+); Mn2+ (required, maximal activity at 0.002-0.005 mM, can substitute for Mg2+, activates up to 0.1 mM, inhibitory above, enzyme contains 2 metal ion binding sites 1 and 2 with regulatory influence on each other, activating metal ion binding site is site 1, inhibitory binding site is site 2, overview, mutants E48A, E48Q, D134A, and D134N have only 1 active Mn2+-binding site); metal ion binding sites are located in the active site
Inhibitors (-): Mn2+ (wild-type enzyme, above 0.1 mM, activating below, activating metal ion binding site is site 1, inhibitory binding site is site 2)
Specific activity: 1.1 µmol/min/mg (purified mutantE48A, at 10 mM MnCl2); 1.5 µmol/min/mg (purified mutant E48A/D134N at 10 mM MnCl2); 4.7 µmol/min/mg (purified wild-type enzyme, at 1 mM MnCl2); 4.9 µmol/min/mg (purified wild-type enzyme, at 10 mM MnCl2); 15.2 µmol/min/mg (purified wild-type enzyme, at 0.0005 mM MnCl2); 24.2 µmol/min/mg (purified mutant D134N, at 10 mM MnCl2)
Variants: D10A (site-directed mutagenesis, active site mutant, poor binding of Mn2+); D10N (site-directed mutagenesis, active site mutant, 1700fold increased dissociation constants for binding of Mn2+ compared to the wild-type enzyme); D134A (site-directed mutagenesis, mutant shows activity in presence of Mn2+, activity is similar to the wild-type enzyme, but the mutant is not inhibited by Mn2+ concentrations above 0.1 mM in contrast to the wild-type enzyme, 5.0fold increased dissociation constants for binding of Mn2+); D134N (site-directed mutagenesis, mutant shows high activity in presence of Mn2+ without inhibition at higher Mn2+ concentrations, and 5.4fold increased dissociation constants for binding of Mn2+); D70N (site-directed mutagenesis, active site mutant, 440fold increased dissociation constants for binding of Mn2+ compared to the wild-type enzyme); E48A (site-directed mutagenesis, mutant shows activity in presence of Mn2+, activity is similar to the wild-type enzyme, but the mutant is not inhibited by Mn2+ concentrations above 0.1 mM in contrast to the wild-type enzyme, 10fold increased dissociation constants for binding of Mn2+); E48A/D134A (site-directed mutagenesis, active site mutant, highly reduced activity and 65fold increased dissociation constants for binding of Mn2+ compared to the wild-type enzyme); E48A/D134N (site-directed mutagenesis, active site mutant, reduced activity and 260fold increased dissociation constants for binding of Mn2+ compared to the wild-type enzyme); E48Q (site-directed mutagenesis, mutant shows activity in presence of Mn2+ and 9.2fold increased dissociation constants for binding of Mn2+ compared to the wild-type enzyme)
pH optimum: 8 (assay at)
Temperature optimum: 30 °C (assay at)
Cloning: overexpression of wild-type and mutant enzyme
Names used: ribonuclease HI

Lai, B.; Li, Y.; Cao, A.; Lai, L. Metal ion binding and enzymatic mechanism of Methanococcus jannaschii RNase HII (2003), Biochemistry, 42, 785-791.
Organisms: Methanocaldococcus jannaschii
Protein: type 2 enzyme
Reaction and mechanism: Endonucleolytic cleavage to a 5'-phosphomonoester (Asp149 is essential for catalytic activity, Asp7, Glu8 and Asp112 are invovled in metal ion binding)
Substrates and products: no activity with dT36 and polyA; polyA*dT36 + H2O -> ?; polyA*dT36 hybrid + H2O -> ?; RNA*DNA hybrid + H2O -> 5'-phospho-3'-hydroxyoligonucleotides (specifically degrades the RNA moiety)
Metals and ions: Mg2+ (1:1 binding stoichiometry in absence of substrate at pH 8.0, activates, no binding to the enzyme but still weak activation without substrate at pH 6.5); Mn2+ (1:1 binding stoichiometry in absence of substrate at pH 8.0, best activator, maximal activity at 10 mM and pH 8.0); enzyme is divalent metal ion-dependent, one metal ion binding mechanism, pH-dependence, kinetics, and thermodynamics for Mg2+, Mn2+, wild-type and mutant enzymes, substrate is involved in metal ion positioning and binding, Ca2+ and Ba2+ cannot substitute for Mn2+ or Mg2+
KM: Km at 50 mM NaCl not measurable; 0.012 mM for polyA*dT36 (pH 8.0, 500 mM NaCl, wild-type enzyme)
kcat: 0.11 s-1 for polyA*dT36 (pH 8.0, 500 mM NaCl, wild-type enzyme); 0.64 s-1 for polyA*dT36 (pH 8.0, 50 mM NaCl, wild-type enzyme)
Variants: D112N (site-directed mutagenesis, 0.17% activity compared to the wild-type enzyme, no Mn2+ binding); D149N (site-directed mutagenesis, 0.12% activity and slightly weakened Mn2+ binding properties compared to the wild-type enzyme); D7N (site-directed mutagenesis, 0.13% activity and slightly weakened Mn2+ binding properties compared to the wild-type enzyme); E8Q (site-directed mutagenesis, 0.14% activity and slightly weakened Mn2+ binding properties compared to the wild-type enzyme)
pH optimum: 8 (at 10 mM Mn2+ or Mg2+, wild-type enzyme)
pH range: 6.5-8 (in presence of 10 mM Mn2+ the wild-type enzyme shows maximal activity at pH 8.0, 58% activity at pH 6.5, no activity at pH 5.5)
Cloning: expression of wild-type and mutants enzymes in Escherichia coli BL21(DE3)
Purification: recombinant wild-type and mutant enzymes from Escherichia coli, partially
Names used: RNase H; RNase HII

ten Asbroek, A.L.M.A.; Van Groenigen, M.; Nooij, M.; Baas, F. The involvement of human ribonucleases H1 and H2 in the variation of response of cells to antisense phosphorothioate oligonucleotides (2002), Eur. J. Biochem., 269, 583-592.
Organisms: Homo sapiens
Protein: type 1 and type 2 enzymes
Natural substrates and products: presence of intrinsic cell-type specific factors affecting the activity and localization of type 2 enzyme
Substrates and products: RNA*DNA hybrid + H2O -> ? (specific for the RNA moiety)
Metals and ions: KCl; Mg2+
Inhibitors (-): antisense oligodeoxynucleotides (directed against RNA polymerase II, replication protein A, and Ha-ras, determination of response in expression levels of the enzyme type 1 and 2, overview); presence of intrinsic cell-type specific factors affecting the activity and localization of type 2 enzyme
Specific activity: determination of RNA levels
Localisation: enzyme type 1 of all cell lines and enzyme type 2 of 15PC3 are distributed throughout the whole cell, presence of intrinsic cell-type specific factors affecting the activity and localization of type 2 enzyme; nucleus (type 2 enzyme, restricted to, except in cell line 15PC3)
Source tissue: 15PC3 cell (prostate cancer cell line, high level in enzyme type 1 and 2 activity); HEK-293 cell (embryonal kidney cell line, high level in enzyme type 1 activity, low level in enzyme type 2 activity); HeLa cell (cervical carcinoma cell line, high level in enzyme type 1 activity, moderate level in enzyme type 2 activity); HTB-82 cell (rhabdomyosarcoma cell line, low level in enzyme type 1 and 2 activity); MiaPaCa-2 cell (pancreatic carcinoma cell line, low level in enzyme type 1 activity, high level in enzyme type 2 activity); T-24 cell (bladder carcinoma cell line, low level in enzyme type 1 activity, moderate level in enzyme type 2 activity)
pH optimum: 7.5 (assay at)
Temperature optimum: 37 °C (assay at)
Stability: partially purified enzyme extract is labile against freezing and dilution, addition of 45% glycerol
Cloning: expression of enzyme type 1 and 2 as GFP-fusion proteins in all 6 cell lines, transfection of cell lines with antisense oligodeoxynucleotides directed against RNA polymerase II, replication protein A, and Ha-ras, determination of response in expression levels of the enzyme type 1 and 2, overview
Purification: partially
Names used: ribonuclease H; RNase H

Mangos, M.M.; Min, K.L.; Viazovkina, E.; Galarneau, A.; Elzagheid, M.I.; Parniak, M.A.; Damha, M.J. Efficient RNase H-directed cleavage of RNA promoted by antisense DNA or 2'F-ANA constructs containing acyclic nucleotide inserts (2003), J. Am. Chem. Soc., 125, 654-661.
Organisms: Escherichia coli, Homo sapiens
Protein: type 1 enzyme [Escherichia coli]; type 2 enzyme [Homo sapiens]
Natural substrates and products: RNA*DNA hybrid + H2O -> ? (cleaves the RNA portion) [Escherichia coli, Homo sapiens]
Substrates and products: substrate characterization and substrate specificity [Homo sapiens]; substrate characterizationa and substrate specificity [Escherichia coli]; RNA*2'F-ANA-DNA hybrid + H2O -> ? (cleaves the RNA portion of hybrid duplexes of butyl-modified 2'F-ANA-DNA oligonucleotides containing acyclic interresidue units with complementary RNA) [Escherichia coli, Homo sapiens]; RNA*antisense-DNA hybrid + H2O -> ? (cleaves the RNA portion of hybrid duplexes of modified antisense DNA oligonucleotides containing acyclic interresidue units with complementary RNA) [Escherichia coli, Homo sapiens]
Metals and ions: KCl (activates) [Escherichia coli, Homo sapiens]; Mg2+ (required) [Escherichia coli, Homo sapiens]
pH optimum: 7.8 (assay at) [Escherichia coli, Homo sapiens]
Temperature optimum: 22 °C (about, assay at room temperature) [Escherichia coli, Homo sapiens]
Names used: RNase HI [Escherichia coli]; RNase HII [Homo sapiens]

Ohtani, N.; Haruki, M.; Muroya, A.; Morikawa, M.; Kanaya, S. Characterization of ribonuclease HII from Escherichia coli overproduced in a soluble form (2000), J. Biochem., 127, 895-899.
Organisms: Escherichia coli
Protein: type II enzyme, gene rnhB
Substrates and products: RNA*DNA hybrid + H2O -> ?
Metals and ions: KCl (activates at 50 mM, inhibits at 200 mM); Mg2+ (absolutely dependent on for activity, can be substituted by Mn2+); Mn2+ (absolutely dependent on for activity, can be substituted by Mg2+); no activity in absence of Mg2+ or Mn2+, and in presence of 10 mM of Ba2+, Ca2+, Co2+, Zn2+, Cu2+, Fe2+, or Sr2+; NaCl (activates at 50 mM, inhibits at 200 mM)
Inhibitors (-): KCl (activates by 50% at 50 mM, inhibits by 90% at 200 mM); NaCl (activates by 50% at 50 mM, inhibits by 90% at 200 mM)
KM: 0.00026 mM for RNA*DNA hybrid (pH 8.5, 30°C, recombinant soluble non-tagged enzyme)
Specific activity: the activity of the recombinant soluble enzyme is slightly higher than that of the recombinant refolded enzyme; 0.75 µmol/min/mg (recombinant soluble nontagged enzyme)
Subunits: monomer (1 * 23000, recombinant soluble non-tagged enzyme, SDS-PAGE); helical content of the enzyme structure is 23%
Molecular weight: 22000 Da (recombinant soluble non-tagged enzyme, gel filtration); 23000 Da (1 * 23000, recombinant soluble non-tagged enzyme, SDS-PAGE)
pH optimum: 9.8 (above)
pH range: 7-9.8 (enzyme is inactive below pH 7.0, activity increases with increasing pH)
Temperature optimum: 30 °C (assay at)
Cloning: gene rnhB, overexpression of the enzyme in an insoluble form in different strains of Escherichia coli, overexpression of soluble enzyme with a self-cleavable intein-tag
Purification: recombinant insoluble enzyme in a urea-denatured form, recombinant soluble intein-tagged enzyme
Renaturation: refolding from purified urea-denatured form with low yield
Names used: ribonuclease HII; RNase H; RNase HII

Bhagwat, M.; Nossal, N.G. Bacteriophage T4 RNase H removes both RNA primers and adjacent DNA from the 5' end of lagging strand fragments (2001), J. Biol. Chem., 276, 28516-28524.
Organisms: Tequatrovirus T4
Natural substrates and products: RNA-DNA*DNA hybrid + H2O -> DNA*DNA + 5'-phosphomononucleotides (enzyme removes RNA primers from lagging strand fragments during DNA replication, 5'-to 3'-exonuclease activity, degradation of the RNA portion of the duplex); ssDNA-dsDNA + H2O -> ? (5'-to 3'-exonuclease activity, exonuclease activity removing short oligonucleotides of 3-30 nucleotides from adjacent DNA)
Substrates and products: DNA*DNA + H2O -> ? (5'-to 3'-exonuclease activity, degradation of DNA*DNA duplexes); regulation; RNA*DNA hybrid + H2O -> DNA + 5'-phosphonucleotides (5'-to 3'-exonuclease activity, degradation of RNA*DNA duplexes); RNA-DNA*DNA hybrid + H2O -> DNA*DNA + 5'-phosphomononucleotides (specific removal of the RNA portion of the duplex)
pH optimum: 7.5 (assay at)
Temperature optimum: 30 °C (assay at)
Names used: RNase H; T4 RNase H

Lima, W.F.; Wu, H.; Nichols, J.G.; Manalili, S.M.; Drader, J.J.; Hofstadler, S.A.; Crooke, S.T. Human RNase H1 activity is regulated by a unique redox switch formed between adjacent cysteines (2003), J. Biol. Chem., 278, 14906-14912.
Organisms: Homo sapiens
Protein: type 1 enzyme
Natural substrates and products: the enzyme is regulated by a unique redox switch formed by adjacent Cys147 and Cys148
Substrates and products: formation of a disulfide bond, under oxidizing conditions, between Cys147 and Cys148 results in an inactive enzyme conformation; RNA*DNA hybrid + H2O -> ? (enzyme is active only under reducing conditions, wild-type enzyme and deletion mutant H1[DELTA1-73] are inactive under oxidizing conditions)
Metals and ions: Mg2+; Mn2+; enzyme requires divalent cations
Activators (+): 2-mercaptoethanol; DTT
Inhibitors (-): N-ethylmaleimide (inhibits wild-type enzyme and deletion mutant H1[DELTA1-73])
Specific activity: reaction velocity at oxidizing and reducing conditions
Variants: C147A (site-directed mutagenesis, mutant is active under reducing and oxidizing conditions); C147A/C148A (site-directed mutagenesis, mutant is active under reducing and oxidizing conditions); C148A (site-directed mutagenesis, mutant is active under reducing and oxidizing conditions); C191A (site-directed mutagenesis, mutant is active under reducing conditions, but shows poor activity under oxidizing conditions); construction of deletion mutant H1[DELTA1-73]
pH optimum: 7.5 (assay at)
Temperature optimum: 37 °C (assay at)
Cloning: expression of wild-type and mutant enzymes in Escherichia coli BL21(DE3)
Purification: recombinant wild-type and mutant enzymes from Escherichia coli BL21(DE3)
Names used: RNase H1

Chapados, B.R.; Chai, Q.; Hosfield, D.J.; Qiu, J.; Shen, B.; Tainer, J.A. Structural biochemistry of a type 2 RNase H: RNA primer recognition and removal during DNA replication (2001), J. Mol. Biol., 307, 541-556.
Organisms: Archaeoglobus fulgidus
Protein: rnhB (O29634) (type 2 enzyme)
Reaction and mechanism: Endonucleolytic cleavage to a 5'-phosphomonoester (active site structure, substrate binding groove, molecular mechanism for specific RNA*DNA hybrid substrate recognition, binding, and cleavage, a general nuclease activity is necessary for catalysis)
Natural substrates and products: RNA-DNA*DNA hybrid + H2O -> DNA*DNA + 5'-phosphomononucleotides (RNA primer recognition and removal during DNA replication)
Substrates and products: cleavage specificity; RNA-DNA single-stranded chimera + H2O -> ?; RNA-DNA*DNA hybrid + H2O -> 8mer oligonucleotide (7 M urea-denatured 18mer, no activity with untreated hybrid, specific removal of the RNA portion of the duplex); RNA-DNA*DNA hybrid + H2O -> oligonucleotides (7 M urea-denatured 37mer, no activity with untreated hybrid, specific removal of the RNA portion of the duplex; product: a 20mer, a 10mer, a 9mer, and a 7mer)
Metals and ions: Mg2+ (dependent on); metal coordination in the active site
KM: 0.00006 mM for RNA-DNA*DNA hybrid (recombinant wild-type enzyme, pH 8.0, 30°C); 0.0016 mM for RNA-DNA*DNA hybrid (recombinant mutant R146A, pH 8.0, 30°C); 0.00188 mM for RNA-DNA*DNA hybrid (recombinant mutant K143A, pH 8.0, 30°C); 0.00268 mM for RNA-DNA*DNA hybrid (recombinant mutant Y164A, pH 8.0, 30°C); 0.0036 mM for RNA-DNA*DNA hybrid (recombinant mutant R46A, pH 8.0, 30°C)
kcat: 0.133 s-1 for RNA-DNA*DNA hybrid (recombinant wild-type enzyme, pH 8.0, 30°C); 0.192 s-1 for RNA-DNA*DNA hybrid (recombinant mutant R146A, pH 8.0, 30°C); 0.2 s-1 for RNA-DNA*DNA hybrid (recombinant mutant R46A and K143A, pH 8.0, 30°C); 0.208 s-1 for RNA-DNA*DNA hybrid (recombinant mutant Y164A, pH 8.0, 30°C)
Variants: K143A (site-directed mutagenesis, highly reduced activity compared to the wild-type enzyme); R146A (site-directed mutagenesis, highly reduced activity compared to the wild-type enzyme); R46A (site-directed mutagenesis, highly reduced activity compared to the wild-type enzyme); Y164A (site-directed mutagenesis, highly reduced activity compared to the wild-type enzyme)
Subunits: two-domain architecture
pH optimum: 8 (assay at)
Temperature optimum: 30 °C (assay at)
Crystal structure: crystallization of 40 mg/ml purified recombinant wild-type type 2 enzyme, and of recombinant selenomethionine enzyme mutant, with or without bound metal ions, hanging drop vapour diffusion method, mixing with equal volume of precipitant solution containing 10% PEG monomethylether 5000, 10% butanol, 20 mM sodium citrate, 100 mM Tris, pH 8.5, 3 days, formation of a cobalt-hexammine chloride complex, X-ray diffraction structure determination and analysis at 1.95-2.7 A resolution
Cloning: type 2 enzyme, overexpression of wild-type in Escherichia coli BL21(DE3), and of selenomethionine mutant in Escherichia coli strain B834, a methionine-auxotroph BL21(DE3) derivative
Purification: recombinant enzymes from Escherichia coli
Names used: the enzyme belongs to the RNase H nuclease family; ribonuclease H; RNase H; RNase HII; type 2 RNase H